TIRAP: pathway-derived functional interactions
Reactome functional interaction network. Organism: Homo sapiens.

- TIRAP acts on [activation, same complex, shared input] IRAK1, TRAF6.
- TIRAP acts on [activation] CHUK, IKBKB, IKBKG, SNAP23.
- TIRAP is functionally linked, without direction, to [same complex, shared input] BGN, BTK, CD14, CD36, EHHADH, FGA, FGB, FGG, HMGB1, HSPD1, IRAK2, IRAK4, LY96, MYD88, S100A1, S100A8, S100A9, TLR1, TLR2, TLR4, TLR6.
- TIRAP is functionally linked, without direction, to [same complex] EIF2AK2, TOLLIP.
- TIRAP is inhibited by (-) [inhibition] IRAK3, SIGIRR, SOCS1.